Reaction: N(6)-[(R)-lipoyl]-L-lysyl-[protein] (MNXM1090136) + 2-oxoglutarate (MNXM1368744) = CO2 (MNXM13) + N(6)-[(R)-S(8)-succinyldihydrolipoyl]-L-lysyl-[protein] (MNXM1563526)
Not balanced or not checked.

The same reaction in each source database:
- Rhea: N(6)-[(R)-lipoyl]-L-lysyl-[protein] + 2-oxoglutarate + H(+) = N(6)-[(R)-S(8)-succinyldihydrolipoyl]-L-lysyl-[protein] + CO2

Names: oxoglutarate dehydrogenase (succinyl-transferring)
EC numbers: 1.2.4.2 (oxoglutarate dehydrogenase (succinyl-transferring))
Source identifiers: Rhea 12188
MetaNetX MNXR165515
